# Brivanib alaninate
Type: chemical
Organism: Homo sapiens
Identifier: CID:11154925

Targets:
1. Brivanib alaninate (chemical) down-regulates FGFR1 by chemical inhibition. Other
2. Brivanib alaninate (chemical) down-regulates FGFR2 by chemical inhibition. Other
3. Brivanib alaninate (chemical) down-regulates FGFR3 by chemical inhibition. Other
4. Brivanib alaninate (chemical) down-regulates FLT1 by chemical inhibition. Other
5. Brivanib alaninate (chemical) down-regulates FLT4 by chemical inhibition. Other
6. Brivanib alaninate (chemical) down-regulates KDR by chemical inhibition. Other